MNXR149983: beta-cryptoxanthin,donor:oxygen oxidoreductase (3-hydroxyechinenone-forming)

Reaction: 2 Reduced acceptor (MNXM1102419) + beta-cryptoxanthin (MNXM729605) + 2 O2 (MNXM735438) = 3-Hydroxyechinenone (MNXM734801) + 2 Acceptor (MNXM8975) + 3 H2O (WATER)
Not balanced or not checked.
Compounds:
- Reduced acceptor (MNXM1102419; keggC:C00030)
- beta-cryptoxanthin (MNXM729605; chebi:10362), C40H56O, charge 0, SMILES CC1=C(/C=C/C(C)=C/C=C/C(C)=C/C=C/C=C(C)/C=C/C=C(C)/C=C/C2=C(C)C[C@@H](O)CC2(C)C)C(C)(C)CCC1
- O2 (MNXM735438; chebi:15379), O2, charge 0, SMILES O=O
- 3-Hydroxyechinenone (MNXM734801; chebi:80215), C40H54O2, charge 0, SMILES CC1=C(/C=C/C(C)=C/C=C/C(C)=C/C=C/C=C(C)/C=C/C=C(C)/C=C/C2=C(C)C(=O)[C@@H](O)CC2(C)C)C(C)(C)CCC1
- Acceptor (MNXM8975; keggC:C00028)
- H2O (WATER; mnx:WATER), H2O, charge 0, SMILES [H]O[H]
EC numbers: 1.14.99.64 (zeaxanthin 4-ketolase)

The same reaction in each source database:
- KEGG R07565 (beta-cryptoxanthin,donor:oxygen oxidoreductase (3-hydroxyechinenone-forming)): beta-Cryptoxanthin + 2 Reduced acceptor + 2 Oxygen <=> 3-Hydroxyechinenone + 2 Acceptor + 3 H2O
